1-(9Z,12Z-octadecadienoyl)-2-acyl-3-[alpha-D-galactosyl-(1->6)-beta-D-galactosyl]-sn-glycerol + 2 reduced [2Fe-2S]-[ferredoxin] + O2 + 2 H(+) = 1-(9Z,12Z,15Z-octadecatrienoyl)-2-acyl-3-[alpha-D-galactosyl-(1->6)-beta-D-galactosyl]-sn-glycerol + 2 oxidized [2Fe-2S]-[ferredoxin] + 2 H2O
Rhea reaction RHEA:66516

Participants:
- 1-(9Z,12Z-octadecadienoyl)-2-acyl-3-[alpha-D-galactosyl-(1->6)-beta-D-galactosyl]-sn-glycerol [1-linoleoyl-2-acyl-3-[α-D-galactosyl-(1→6)-β-D-galactosyl]-sn-glycerol]: CHEBI:167150; formula C34H57O15R, charge 0; SMILES *C(=O)O[C@H](COC(=O)CCCCCCC/C=C\C/C=C\CCCCC)CO[C@@H]1O[C@H](CO[C@H]2O[C@H](CO)[C@H](O)[C@H](O)[C@H]2O)[C@H](O)[C@H](O)[C@H]1O
- O2 [dioxygen]: CHEBI:15379; formula O2, charge 0; SMILES O=O
- 2 x reduced [2Fe-2S]-[ferredoxin]: GENERIC:10001; reactive part [2Fe-2S](1+) (CHEBI:33738)
- 2 x H(+) [hydron]: CHEBI:15378; formula H, charge 1; SMILES [H+]
- 1-(9Z,12Z,15Z-octadecatrienoyl)-2-acyl-3-[alpha-D-galactosyl-(1->6)-beta-D-galactosyl]-sn-glycerol [1-α-linolenoyl-2-acyl-3-[α-D-galactosyl-(1→6)-β-D-galactosyl]-sn-glycerol]: CHEBI:167127; formula C34H55O15R, charge 0; SMILES *C(=O)O[C@H](COC(=O)CCCCCCC/C=C\C/C=C\C/C=C\CC)CO[C@@H]1O[C@H](CO[C@H]2O[C@H](CO)[C@H](O)[C@H](O)[C@H]2O)[C@H](O)[C@H](O)[C@H]1O
- 2 x oxidized [2Fe-2S]-[ferredoxin]: GENERIC:10000; reactive part [2Fe-2S](2+) (CHEBI:33737)
- 2 x H2O [water]: CHEBI:15377; formula H2O, charge 0; SMILES O
Reaction SMILES (left to right): *C(=O)O[C@H](COC(=O)CCCCCCC/C=C\C/C=C\CCCCC)CO[C@@H]1O[C@H](CO[C@H]2O[C@H](CO)[C@H](O)[C@H](O)[C@H]2O)[C@H](O)[C@H](O)[C@H]1O.S1[Fe]S[Fe+]1.S1[Fe]S[Fe+]1.O=O.[H+].[H+]>>*C(=O)O[C@H](COC(=O)CCCCCCC/C=C\C/C=C\C/C=C\CC)CO[C@@H]1O[C@H](CO[C@H]2O[C@H](CO)[C@H](O)[C@H](O)[C@H]2O)[C@H](O)[C@H](O)[C@H]1O.S1[Fe+]S[Fe+]1.S1[Fe+]S[Fe+]1.[H]O[H].[H]O[H]
Status: approved, chemically balanced.
Gene Ontology function: GO:0102993 sn-2 acyl-lipid omega-3 desaturase (ferredoxin) activity
Specific form of: a (9Z,12Z)-octadecadienoyl-containing glycerolipid + 2 reduced [2Fe-2S]-[ferredoxin] + O2 + 2 H(+) = (9Z,12Z,15Z)-octadecatrienoyl-containing glycerolipid + 2 oxidized [2Fe-2S]-[ferredoxin] + 2 H2O (RHEA:46408)

Literature: PMID:8226956, PMID:17064923, PMID:12232435
